CNKSR2 (connector enhancer of kinase suppressor of Ras 2)
Signalling relations curated in SPIKE. Organism: Homo sapiens.

- Interacts with: LRRC7 (Y2H) [PMID 12390249]; ENSA (Y2H) [PMID 17145710, 17353931]; MOB3B (Y2H) [PMID 17145710, 17353931]; CDK2 (Y2H) [PMID 17145710]; TNIK (Y2H) [PMID 17145710]